A biochemical reaction

Equation:
3-Mercaptolactate + NAD+ <=> Mercaptopyruvate + NADH + H+

Compounds:
NAD+ (C00003, C21H28N7O14P2)
NADH (C00004, C21H29N7O14P2)
H+ (C00080, H)
Mercaptopyruvate (C00957, C3H4O3S)
3-Mercaptolactate (C05823, C3H6O3S)

Substrate-product pairs:
NAD+ / NADH (RC00001)
Mercaptopyruvate / 3-Mercaptolactate (RC00031)

Pathways:
Cysteine and methionine metabolism (map00270)
Metabolic pathways (map01100)

This reaction is 3-mercaptolactate:NAD+ oxidoreductase.
KEGG reaction R03104

Enzymes:
L-lactate dehydrogenase (EC 1.1.1.27)

Orthologs:
L-lactate dehydrogenase (LDH, ldh, K00016): human LDHAL6A, LDHA, LDHB, LDHC, LDHAL6B; Arabidopsis AT4G17260
